TRNA-queuosine biosynthesis in Bacillus cereus (strain 03BB102)

Class: tRNA modification

Member: S-adenosylmethionine:tRNA ribosyltransferase-isomerase, gene queA (BCA_4529), UniProt C1ESW2, EC 2.4.99.17
  7-aminomethyl-7-carbaguanosine(34) in tRNA + S-adenosyl-L-methionine = epoxyqueuosine(34) in tRNA + adenine + L-methionine + 2 H(+) [RHEA:32155]
  Location: Cytoplasm
  Evidence for the pathway: by sequence model
Member: NADPH-dependent 7-cyano-7-deazaguanine reductase, gene queF (BCA_1398), UniProt C1EM52, EC 1.7.1.13
  7-aminomethyl-7-carbaguanine + 2 NADP(+) = 7-cyano-7-carbaguanine + 2 NADPH + 3 H(+) [RHEA:13409]
  Location: Cytoplasm
  Evidence for the pathway: by sequence model
Member: Queuine tRNA-ribosyltransferase, gene tgt (BCA_4528), UniProt C1ESW1, EC 2.4.2.29
  7-aminomethyl-7-carbaguanine + guanosine(34) in tRNA = 7-aminomethyl-7-carbaguanosine(34) in tRNA + guanine [RHEA:24104]
  Cofactors: Zn(2+)
  Function: Catalyzes the base-exchange of a guanine (G) residue with the queuine precursor 7-aminomethyl-7-deazaguanine (PreQ1) at position 34 (anticodon wobble position) in tRNAs with GU(N) anticodons (tRNA-Asp, -Asn, -His and -Tyr). Catalysis occurs through a double-displacement mechanism. The nucleophile active site attacks the C1' of nucleotide 34 to detach the guanine base from the RNA, forming a covalent enzyme-RNA intermediate. The proton acceptor active site deprotonates the incoming PreQ1, allowing a nucleophilic attack on the C1' of the ribose to form the product. After dissociation, two additional enzymatic reactions on the tRNA convert PreQ1 to queuine (Q), resulting in the hypermodified nucleoside queuosine (7-(((4,5-cis-dihydroxy-2-cyclopenten-1-yl)amino)methyl)-7-deazaguanosine).
  Evidence for the pathway: by sequence model
